Curated chemical-gene interactions, Comparative Toxicogenomics Database
Organism: Poeciliopsis lucida

Effects on cell and tissue processes:
- [R 115866 affects cellular response to chemical stimulus] which results in decreased metabolism of the compound analog, in Hepatocytes, Cell Line, Tumor, Intracellular Space (PMID 35608517)
- [[R 115866 affects cellular response to chemical stimulus] which results in decreased metabolism of the compound analog] which results in increased abundance of the compound analog, in Hepatocytes, Cell Line, Tumor, Intracellular Space (PMID 35608517)
- [R 115866 affects cellular response to chemical stimulus] which results in increased abundance of the compound analog, in Hepatocytes, Cell Line, Tumor, Intracellular Space (PMID 35608517)

Compound: Isotretinoin (MeSH D015474)
